A biochemical reaction

[Equation]
4-Methylmuconolactone <=> 3-Methyl-cis,cis-hexadienedioate

[Compounds]
* 3-Methyl-cis,cis-hexadienedioate (C04112, C7H8O4)
* 4-Methylmuconolactone (C04559, C7H8O4)

[Substrate-product pairs]
* 3-Methyl-cis,cis-hexadienedioate / 4-Methylmuconolactone (RC01321)

[Pathways]
* Toluene degradation (map00623)
* Microbial metabolism in diverse environments (map01120)

Name of this reaction: 4-methylmuconolactone lyase (decyclizing)
KEGG reaction R05300

[Enzymes]
* muconate cycloisomerase (EC 5.5.1.1)

[Orthologs]
* muconate cycloisomerase (catB, K01856)
